Moricizine Action Pathway (SMP0126950, PW128566)

Organism: Homo sapiens
Category: Metabolite Pathway / Drug Action

Summary
Moricizine is an antiarrhythmic used to treat arrhythmias (irregular heartbeats) and to maintain normal heart rate. it acts on heart muscles by inhibiting inward sodium channels. This results in a slowed atrioventricular nodal and His-Purkinje conduction, which decreases excitability conduction velocity, and automaticity. It decreases the maximum rate of phase 0 depolarization, but it does not affect action potential amplitude, sinoatrial (SA) nodal or intra-atrial conduction, or maximum diastolic potential. It minimally effects sinus cycle length and sinus node recovery time.

Proteins
Voltage-dependent P/Q-type calcium channel subunit alpha-1A (CACNA1A, O00555); Voltage-dependent L-type calcium channel subunit beta-1 (CACNB1, Q02641); Voltage-dependent calcium channel subunit alpha-2/delta-2 (CACNA2D2, Q9NY47); Ryanodine receptor 2 (RYR2, Q92736); Tropomyosin alpha-1 chain (TPM1, P09493); Tropomyosin beta chain (TPM2, P07951); Sodium channel protein type 5 subunit alpha (SCN5A, Q14524); Potassium voltage-gated channel subfamily D member 3 (KCND3, Q9UK17); Kv channel-interacting protein 2 (KCNIP2, Q9NS61); Potassium voltage-gated channel subfamily E member 2 (KCNE2, Q9Y6J6); Potassium voltage-gated channel subfamily H member 2 (KCNH2, Q12809); Putative Dol-P-Glc:Glc(2)Man(9)GlcNAc(2)-PP-Dol alpha-1,2-glucosyltransferase (ALG10B, Q5I7T1); Potassium voltage-gated channel subfamily KQT member 1 (KCNQ1, P51787); Potassium voltage-gated channel subfamily E member 1 (KCNE1, P15382); ATP-binding cassette sub-family C member 8 (ABCC8, Q09428); ATP-sensitive inward rectifier potassium channel 8 (KCNJ8, Q15842); ATP-sensitive inward rectifier potassium channel 11 (KCNJ11, Q14654); ATP-binding cassette sub-family C member 9 (ABCC9, O60706); Inward rectifier potassium channel 2 (KCNJ2, P63252); Inward rectifier potassium channel 4 (KCNJ4, P48050); Potassium voltage-gated channel subfamily A member 5 (KCNA5, P22460); Disks large homolog 1 (DLG1, Q12959); G protein-activated inward rectifier potassium channel 1 (KCNJ3, P48549); G protein-activated inward rectifier potassium channel 4 (KCNJ5, P48544); Potassium channel subfamily K member 1 (KCNK1, O00180); Potassium/sodium hyperpolarization-activated cyclic nucleotide-gated channel 4 (HCN4, Q9Y3Q4); Voltage-dependent T-type calcium channel subunit alpha-1H (CACNA1H, O95180); Voltage-dependent T-type calcium channel subunit alpha-1G (CACNA1G, O43497); cAMP-dependent protein kinase catalytic subunit alpha (PRKACA, P17612); cAMP-dependent protein kinase type I-alpha regulatory subunit (PRKAR1A, P10644)

Compounds and other labels in the diagram
Calcium; Moricizine; Potassium; Sodium; Troponin

References
PMID 9126136, PMID 17139284, PMID 17016423, PMID 12402511, PMID 11752352, PMID 15046072, PMID 8809036, PMID 11159936, PMID 21349352, PMID 23280837, PMID 28895081, PMID 11287421, PMID 10676964, PMID 11263977, PMID 11034315, PMID 11101505, PMID 15368194, PMID 19412172, PMID 8159766, PMID 9600240